TTC13 (Homo sapiens): relations recorded in Comparative Toxicogenomics Database
Gene-to-gene relations here were derived automatically, often by joining two papers through a shared chemical. They need not mean that one gene acts on the other.

TTC13 is affected by 2-methylcholine [PMID 21179406]; CGP 52608 [PMID 28238834]; Copper [PMID 24690739]; Lactic Acid [PMID 30851411]; N(alpha)-methyl-L-tryptophan [PMID 31054353]; benzo[a]pyrene [PMID 27901495]; copper(II) sulfate [PMID 19549813]; crocidolite asbestos [PMID 29523930]; cyclosporin A [PMID 25562108]; disulfiram [PMID 24690739]; doxorubicin [PMID 29803840]; nickel sulfate [PMID 22714537]; silicon dioxide [PMID 19073995, 25351596]; sunitinib [PMID 31533062]; valproic acid [PMID 17963808, 23179753, 25979313, 29154799].
TTC13 is in a complex with RORA.